ITGAV-ITGB3-COL4A3 complex

Organism: Homo sapiens

Subunits:
Collagen alpha-3(IV) chain (COL4A3, UniProt Q01955). Type IV collagen is the major structural component of glomerular basement membranes (GBM), forming a 'chicken-wire' meshwork together with laminins, proteoglycans and entactin/nidogen.
Integrin alpha-V (ITGAV, UniProt P06756). The alpha-V (ITGAV) integrins are receptors for vitronectin, cytotactin, fibronectin, fibrinogen, laminin, matrix metalloproteinase-2, osteopontin, osteomodulin, prothrombin, thrombospondin and vWF. They recognize the sequence R-G-D in a wide array of ligands. In case of HIV-1 infection, the interaction with extracellular viral Tat protein seems to enhance angiogenesis in Kaposi's sarcoma lesions.
Integrin beta-3 (ITGB3, UniProt P05106)